Left side:
- 2,6-dimethylheptanoyl-CoA [2,6-dimethylheptanoyl-CoA(4−)]: CHEBI:84847; formula C30H48N7O17P3S, charge -4; SMILES CC(C)CCCC(C)C(=O)SCCNC(=O)CCNC(=O)[C@H](O)C(C)(C)COP(=O)([O-])OP(=O)([O-])OC[C@H]1O[C@@H](n2cnc3c(N)ncnc32)[C@H](O)[C@@H]1OP(=O)([O-])[O-]
- H2O [water]: CHEBI:15377; formula H2O, charge 0; SMILES O
Right side:
- 2,6-dimethylheptanoate: CHEBI:143533; formula C9H17O2, charge -1; SMILES CC(C)CCCC(C)C(=O)[O-]
- CoA [coenzyme A(4−)]: CHEBI:57287; formula C21H32N7O16P3S, charge -4; SMILES CC(C)(COP(=O)([O-])OP(=O)([O-])OC[C@H]1O[C@@H](n2cnc3c(N)ncnc32)[C@H](O)[C@@H]1OP(=O)([O-])[O-])[C@@H](O)C(=O)NCCC(=O)NCCS
- H(+) [hydron]: CHEBI:15378; formula H, charge 1; SMILES [H+]
Reaction SMILES (left to right): CC(C)CCCC(C)C(=O)SCCNC(=O)CCNC(=O)[C@H](O)C(C)(C)COP(=O)([O-])OP(=O)([O-])OC[C@H]1O[C@@H](N2C=NC3=C2N=CN=C3N)[C@H](O)[C@@H]1OP(=O)([O-])[O-].[H]O[H]>>CC(C)CCCC(C)C(=O)[O-].CC(C)(COP(=O)([O-])OP(=O)([O-])OC[C@H]1O[C@@H](N2C=NC3=C2N=CN=C3N)[C@H](O)[C@@H]1OP(=O)([O-])[O-])[C@@H](O)C(=O)NCCC(=O)NCCS.[H+]
Status: approved, chemically balanced.

Enzymes curated in Swiss-Prot (3 proteins, 3 organisms):
- Rattus norvegicus (Rat): Acot8, Acyl-coenzyme A thioesterase 8 (Q8VHK0; physiological direction left-to-right; experimental; PMID:11785945)
- Homo sapiens (Human): ACOT8, Acyl-coenzyme A thioesterase 8 (O14734; physiological direction left-to-right; by similarity)
- Mus musculus (Mouse): Acot8, Acyl-coenzyme A thioesterase 8 (P58137; physiological direction left-to-right; by similarity)

Literature: PMID:11785945

These participants make up RHEA:59952: 2,6-dimethylheptanoyl-CoA + H2O = 2,6-dimethylheptanoate + CoA + H(+)
Gene Ontology function: GO:0052815 medium-chain fatty acyl-CoA hydrolase activity
Specific form of: a medium-chain fatty acyl-CoA + H2O = a medium-chain fatty acid + CoA + H(+) (RHEA:68184)
